A KEGG ortholog group

## Functional classification
  KEGG Orthology (KO) > Brite Hierarchies > Protein families: metabolism > Peptidoglycan biosynthesis and degradation proteins
  Enzymes > 4. Lyases > 4.2  Carbon-oxygen lyases > 4.2.2  Acting on polysaccharides > 4.2.2.29  this ortholog
  Peptidoglycan biosynthesis and degradation proteins > Peptidoglycan biosynthesis and degradation > Lytic transglycosylase

The ortholog described above: peptidoglycan lytic transglycosylase
KEGG ortholog K08309
Symbol: slt
EC: 4.2.2.29

## Genes in model organisms
  Escherichia coli K-12 MG1655: slt
  Pseudomonas aeruginosa PAO1: PA3020
  Synechocystis sp. PCC 6803: slt

## Cross-references
  COG: COG0741
  GO: 0008933
  CAZy: GH23

## References
  Engel H et al. Murein-metabolizing enzymes from Escherichia coli: sequence analysis and controlled overexpression of the slt gene, which encodes the soluble lytic transglycosylase. J Bacteriol 173:6773-82 (1991) PMID:1938883
